# (Gal)1 (GlcNAc)2 (LFuc)2 (Man)3 (Asn)1
KEGG glycan G13059

[Properties]
- Mass: 1347.2 (Asn)
- Composition: (Gal)1 (GlcNAc)2 (LFuc)2 (Man)3 (Asn)1

[Reactions]
- GDP-L-fucose + G13058 <=> GDP + G13059 (R09324, EC 2.4.1.-)

[Pathways]
- Various types of N-glycan biosynthesis (map00513)
- Metabolic pathways (map01100)
